Regulon: NrdR regulon
Species: Clavibacter michiganensis subsp. michiganensis NCPPB 382
Database: RegPrecise 3
Biological process: Deoxyribonucleotide biosynthesis
Effector: Deoxyribonucleotides
Regulator family: NrdR
Regulator locus tag: CMM_1847
Regulog: NrdR - Micrococcineae
Regulator type: Transcription factor
Regulation mode: repressor
Size: 2 genes in 1 operons
Method: comparative genomics reconstruction; positions are relative to the first gene's start codon

Regulated operons:
Operon nrdA-nrdB
  Sites: CCACTACATATGGGGT at -239 (score 4.9); CCCGCATATATAGTGA at -207 (score 3.8)
  nrdA (CMM_2429): Ribonucleotide reductase of class Ia (aerobic), alpha subunit (EC 1.17.4.1)
  nrdB (CMM_2428): Ribonucleotide reductase of class Ia (aerobic), beta subunit (EC 1.17.4.1)
